Sarcoglycanopathies
KEGG disease H00565
Category: Nervous system disease; Musculoskeletal disease

Sarcoglycanopathies are a group of a four genetically closely related muscular dystrophies with a phenotype often similar to the X-linked Duchenne muscular dystrophy. It has been demonstrated that pathological mutations of the alpha-sarcoglycan (SG), beta-SG, gamma-SG, and delta-SG genes cause autosomal recessive muscular dystrophies. Clinical presentation of sarcoglycanopathies is characterized by a slowly progressive proximal muscle weakness, leading to loss of ambulation during adolescence in most patients.

[Genes]
  (LGMD2C) SGCG (sarcoglycan gamma)
  (LGMD2D) SGCA (sarcoglycan alpha)
  (LGMD2E) SGCB (sarcoglycan beta)
  (LGMD2F) SGCD (sarcoglycan delta)

[Parent group]
  Limb-girdle muscular dystrophy

[Subgroups]
  Limb-girdle muscular dystrophy (LGMD) 2C
  Limb-girdle muscular dystrophy (LGMD) 2D
  Limb-girdle muscular dystrophy (LGMD) 2E
  Limb-girdle muscular dystrophy (LGMD) 2F

[Classification]
  Human diseases in ICD-11 classification > 08 Diseases of the nervous system > Diseases of neuromuscular junction or muscle > Primary disorders of muscles > 8C70  Muscular dystrophy

[Cross-references]
  ICD-11: 8C70.4
  MeSH: D058088
  OMIM: 253700 608099 604286 601287

[References]
  Kirschner J and Lochmuller H. Sarcoglycanopathies. Handb Clin Neurol 101:41-6 (2011) doi:10.1016/B978-0-08-045031-5.00003-7
  Sandona D and Betto R. Sarcoglycanopathies: molecular pathogenesis and therapeutic prospects. Expert Rev Mol Med 11:e28 (2009) doi:10.1017/S1462399409001203
